Unraveling MYC’s Role in Orchestrating Tumor Intrinsic and Tumor Microenvironment Interactions Driving Tumorigenesis and Drug Resistance
Unraveling MYC’s Role in Orchestrating Tumor Intrinsic and Tumor Microenvironment Interactions Driving Tumorigenesis and Drug Resistance. Zinab O. Doha, et al. Pathophysiology. 2023 Sep;30(3):400-419. PMC10537413, F4

Several Strategies to Target MYC. Inhibitors of BRD4, CDK7 and CDK9 or G-quadruplex stabilizers inhibit MYC expression at the transcriptional level. Inhibition of the PI3K/AKT/mTOR pathway blocks MYC translation, whereas inhibition of RAF/MEK/ERK pathway, USP7, 28, 36, AURK and PLK1 inhibitors destabilize MYC at the posttranslational level. PP2A also dephosphorylates MYC at Ser62 and destabilizes MYC leading to MYC degradation by the ubiquitin–proteasome system. PP2A also inhibits the PI3K/AKT/mTOR and RAF/MEK/ERK pathways. Omomyc drug functions to interrupt the MYC–MAX dimeric complex binding to DNA. Figure was created with BioRender.com, accessed on 5 August 2023 and adapted from [,,].

Possible Homo sapiens genes, matched automatically to the figure's text: BRD4, CDK9, CDK7, MYC, MTOR, USP7, USP28, USP36, PLK1, MAX
